Hydrogen Peroxide (part 4 of 11)
Rattus norvegicus, Comparative Toxicogenomics Database, MeSH D006861

- PPP2CA protein inhibits the reaction [Hydrogen Peroxide results in increased phosphorylation of MAPK9 protein] (PMID 19038359)
- PPP5C protein inhibits the reaction [Hydrogen Peroxide results in increased phosphorylation of MAPK9 protein] (PMID 19038359)
- Pramipexole inhibits the reaction [Hydrogen Peroxide results in increased phosphorylation of MAPK9 protein] (PMID 16362428)
- pyrazolanthrone inhibits the reaction [Hydrogen Peroxide results in increased phosphorylation of MAPK9 protein] (PMID 19038359)
- [Hydrogen Peroxide co-treated with Copper Sulfate co-treated with Lead] results in increased degradation of MBP protein (PMID 35429622)
- Hydrogen Peroxide results in increased expression of and affects the localization of MDM2 protein (PMID 14689451)
- Luteolin promotes the reaction [Hydrogen Peroxide results in increased expression of MDM2 mRNA] (PMID 27525270)
- [Quercetin co-treated with Hydrogen Peroxide] results in increased expression of MDM2 mRNA (PMID 27525270)
- MIR761 mRNA inhibits the reaction [Hydrogen Peroxide results in increased expression of MFF protein] (PMID 23867156)
- MGST1 results in decreased susceptibility to Hydrogen Peroxide (PMID 17306223)
- Dexmedetomidine inhibits the reaction [Hydrogen Peroxide results in increased expression of MIR134 mRNA] (PMID 34121490)
- MIR134 inhibits the reaction [Dexmedetomidine inhibits the reaction [Hydrogen Peroxide results in increased expression of TNF mRNA]] (PMID 34121490)
- Acetylcysteine inhibits the reaction [Hydrogen Peroxide results in decreased expression of MIR761 mRNA] (PMID 23867156)
- Curcumin inhibits the reaction [Hydrogen Peroxide results in decreased activity of MMP2 protein] (PMID 16934674)
- Melatonin inhibits the reaction [Hydrogen Peroxide results in decreased activity of MMP2 protein] (PMID 16934674)
- Omeprazole inhibits the reaction [Hydrogen Peroxide results in decreased activity of MMP2 protein] (PMID 16934674)
- morroniside inhibits the reaction [Hydrogen Peroxide results in decreased phosphorylation of MTOR protein] (PMID 32954801)
- MTOR protein inhibits the reaction [Rotenone results in increased abundance of Hydrogen Peroxide] (PMID 25304210)
- [Rotenone results in increased abundance of Hydrogen Peroxide] inhibits the reaction [MTOR protein results in increased phosphorylation of RPS6KB1 protein] (PMID 25304210)
- Hyaluronic Acid analog inhibits the reaction [Hydrogen Peroxide results in decreased expression of MUS81 protein] (PMID 23178681)
- Hyaluronic Acid analog inhibits the reaction [Hydrogen Peroxide results in decreased expression of MYL12A protein] (PMID 23178681)
- Hyaluronic Acid analog inhibits the reaction [Hydrogen Peroxide results in decreased expression of MYL12B protein] (PMID 23178681)
- 4-chlorobenzyltetrahydroberberine inhibits the reaction [Hydrogen Peroxide results in increased expression of NCF1 mRNA] (PMID 23270704)
- 4-chlorobenzyltetrahydroberberine inhibits the reaction [Hydrogen Peroxide results in increased expression of NCF1 protein] (PMID 23270704)
- acetovanillone inhibits the reaction [Hydrogen Peroxide results in increased expression of NCF1 mRNA] (PMID 23270704)
- acetovanillone inhibits the reaction [Hydrogen Peroxide results in increased expression of NCF1 protein] (PMID 23270704)
- Acetylcysteine inhibits the reaction [Hydrogen Peroxide results in decreased expression of ND2 mRNA] (PMID 30104959)
- trilobatin inhibits the reaction [Hydrogen Peroxide results in decreased expression of ND2 mRNA] (PMID 30104959)
- Acetylcysteine inhibits the reaction [Hydrogen Peroxide results in decreased expression of ND5 mRNA] (PMID 30104959)
- trilobatin inhibits the reaction [Hydrogen Peroxide results in decreased expression of ND5 mRNA] (PMID 30104959)
- [Hydrogen Peroxide results in increased chemical synthesis of Reactive Oxygen Species] which results in decreased expression of NDUFA13 protein (PMID 23891692)
- SIRT1 protein affects the reaction [[Hydrogen Peroxide results in increased chemical synthesis of Reactive Oxygen Species] which results in decreased expression of NDUFA13 protein] (PMID 23891692)
- 1,2-bis(2-aminophenoxy)ethane N,N,N',N'-tetraacetic acid acetoxymethyl ester inhibits the reaction [Hydrogen Peroxide affects the localization of NFATC3 protein] (PMID 15799720)
- [mitoquinol co-treated with mitoquinone] inhibits the reaction [Hydrogen Peroxide affects the localization of NFATC3 protein] (PMID 15799720)
- Acetylcysteine promotes the reaction [Hydrogen Peroxide affects the localization of NFE2L2 protein] (PMID 30104959)
- [alpha-Tocopherol co-treated with Hydrogen Peroxide] affects the localization of NFE2L2 protein (PMID 31412289)
- [cyanidin 3-sambubioside co-treated with Hydrogen Peroxide] affects the localization of NFE2L2 protein (PMID 31412289)
- [echinacoside co-treated with Hydrogen Peroxide] affects the localization of NFE2L2 protein (PMID 31412289)
- Hydrocortisone inhibits the reaction [Hydrogen Peroxide promotes the reaction [sulforaphane results in increased expression of NFE2L2 protein]] (PMID 22606287)
- Hydrogen Peroxide promotes the reaction [sulforaphane results in increased activity of NFE2L2 protein] (PMID 22606287)
- Hydrogen Peroxide promotes the reaction [sulforaphane results in increased expression of NFE2L2 protein] (PMID 22606287)
- Hydrogen Peroxide results in increased expression of and affects the localization of and results in increased activity of NFE2L2 protein (PMID 32275923)
- Hydrogen Peroxide results in increased expression of and affects the localization of NFE2L2 protein (PMID 30104959)
- [luteolin 5-O-glucopyranoside co-treated with Hydrogen Peroxide] affects the localization of NFE2L2 protein (PMID 31412289)
- notoginsenoside R1 promotes the reaction [Hydrogen Peroxide affects the localization of NFE2L2 protein] (PMID 24437944)
- PLK2 protein affects the reaction [Hydrogen Peroxide affects the expression of NFE2L2 protein] (PMID 34047419)
- [Rutin co-treated with Hydrogen Peroxide] affects the localization of NFE2L2 protein (PMID 31412289)
- SESN2 protein promotes the reaction [Hydrogen Peroxide results in increased expression of and affects the localization of and results in increased activity of NFE2L2 protein] (PMID 32275923)
- [Thiazoles analog binds to indoline analog] inhibits the reaction [SESN2 protein promotes the reaction [Hydrogen Peroxide results in increased activity of NFE2L2 protein]] (PMID 32275923)
- torularhodin inhibits the reaction [Hydrogen Peroxide results in decreased expression of NFE2L2 mRNA] (PMID 25975093)
- trilobatin promotes the reaction [Hydrogen Peroxide affects the localization of NFE2L2 protein] (PMID 30104959)
- Tropisetron inhibits the reaction [Hydrogen Peroxide results in decreased expression of NFE2L2 protein] (PMID 26286524)
- 3,5-dicaffeoylquinic acid methyl ester inhibits the reaction [Hydrogen Peroxide results in increased phosphorylation of NFKBIA protein] (PMID 25451577)
- Progesterone promotes the reaction [Hydrogen Peroxide results in increased degradation of NFKBIA protein] (PMID 16284289)
- NGF protein results in decreased susceptibility to Hydrogen Peroxide (PMID 15935206)
- Hyaluronic Acid analog inhibits the reaction [Hydrogen Peroxide results in decreased expression of NME1 protein] (PMID 23178681)
- Hyaluronic Acid analog inhibits the reaction [Hydrogen Peroxide results in decreased expression of NME2 protein] (PMID 23178681)
- [NOS1 protein results in increased susceptibility to Trinitrotoluene] which results in increased abundance of Hydrogen Peroxide (PMID 15223068)
- Cannabidiol inhibits the reaction [Hydrogen Peroxide results in increased expression of NOS2 protein] (PMID 27430346)
- Resveratrol inhibits the reaction [Hydrogen Peroxide results in increased expression of NOS2 protein] (PMID 23691207)
- NPPA protein results in decreased susceptibility to Hydrogen Peroxide (PMID 10330004)
- Acetylcysteine inhibits the reaction [Hydrogen Peroxide results in decreased expression of NQO1 protein] (PMID 30104959)
- Dicumarol inhibits the reaction [NQO1 protein inhibits the reaction [Vitamin K 3 results in increased chemical synthesis of Hydrogen Peroxide]] (PMID 27558805)
- Hydrocortisone inhibits the reaction [Hydrogen Peroxide promotes the reaction [sulforaphane results in increased expression of NQO1 protein]] (PMID 22606287)
- Hydrogen Peroxide promotes the reaction [sulforaphane results in increased expression of NQO1 mRNA] (PMID 22606287)
- Hydrogen Peroxide promotes the reaction [sulforaphane results in increased expression of NQO1 protein] (PMID 22606287)
- notoginsenoside R1 promotes the reaction [Hydrogen Peroxide results in increased expression of NQO1 protein] (PMID 24437944)
- NQO1 protein inhibits the reaction [Vitamin K 3 results in increased chemical synthesis of Hydrogen Peroxide] (PMID 27558805)
- PLK2 protein promotes the reaction [Hydrogen Peroxide results in increased expression of NQO1 mRNA] (PMID 34047419)
- SESN2 protein promotes the reaction [Hydrogen Peroxide results in increased expression of NQO1 mRNA] (PMID 32275923)
- torularhodin inhibits the reaction [Hydrogen Peroxide results in decreased expression of NQO1 mRNA] (PMID 25975093)
- trilobatin inhibits the reaction [Hydrogen Peroxide results in decreased expression of NQO1 protein] (PMID 30104959)
- Hyaluronic Acid analog inhibits the reaction [Hydrogen Peroxide results in decreased expression of NRXN1 protein] (PMID 23178681)
- Dithiothreitol inhibits the reaction [Hydrogen Peroxide results in decreased activity of OGDH protein] (PMID 12680778)
- Acetylcysteine inhibits the reaction [Hydrogen Peroxide results in increased expression of OLR1 mRNA] (PMID 16055083)
- Acetylcysteine inhibits the reaction [Hydrogen Peroxide results in increased expression of OLR1 protein] (PMID 16055083)
- Carvedilol inhibits the reaction [Hydrogen Peroxide results in increased expression of OLR1 mRNA] (PMID 16055083)
- Carvedilol inhibits the reaction [Hydrogen Peroxide results in increased expression of OLR1 protein] (PMID 16055083)
- Razoxane inhibits the reaction [Hydrogen Peroxide results in increased expression of OLR1 mRNA] (PMID 16055083)
- Razoxane inhibits the reaction [Hydrogen Peroxide results in increased expression of OLR1 protein] (PMID 16055083)
- Emodin inhibits the reaction [Hydrogen Peroxide results in increased expression of OMA1 protein] (PMID 34971761)
- Hyaluronic Acid analog inhibits the reaction [Hydrogen Peroxide results in decreased expression of OPTN protein] (PMID 23178681)
- Acetylcysteine inhibits the reaction [Hydrogen Peroxide promotes the reaction [Adenosine Triphosphate results in increased activity of P2RX2 protein]] (PMID 19793987)
- Dithiothreitol inhibits the reaction [Hydrogen Peroxide promotes the reaction [Adenosine Triphosphate results in increased activity of P2RX2 protein]] (PMID 19793987)
- Hydrogen Peroxide promotes the reaction [Adenosine Triphosphate results in increased activity of P2RX2 protein] (PMID 19793987)
- methyl methanethiosulfonate inhibits the reaction [Hydrogen Peroxide promotes the reaction [Adenosine Triphosphate results in increased activity of P2RX2 protein]] (PMID 19793987)
- [4-phenylbutyric acid results in increased expression of PARK7 protein] which results in decreased susceptibility to Hydrogen Peroxide (PMID 21372141)
- calycopterin results in decreased susceptibility to [Hydrogen Peroxide results in increased cleavage of PARP1 protein] (PMID 22081883)
- calycopterin results in decreased susceptibility to [Hydrogen Peroxide results in increased expression of PARP1 protein modified form] (PMID 22081883)
- Quercetin inhibits the reaction [Hydrogen Peroxide results in increased cleavage of PARP1 protein] (PMID 14505808)
- [Rotenone results in increased abundance of Hydrogen Peroxide] which results in increased cleavage of PARP1 protein (PMID 25304210)
- Hydrogen Peroxide inhibits the reaction [[Dexamethasone co-treated with Cyclic AMP] results in increased expression of PCK1 mRNA] (PMID 8971075)
- [nitrofen results in increased expression of [PDGFA protein co-treated with PDGFRA protein]] which results in increased abundance of Hydrogen Peroxide (PMID 20920717)
- PDGFB protein results in increased abundance of Hydrogen Peroxide (PMID 19822164)
- salvianolic acid A inhibits the reaction [PDGFB protein results in increased abundance of Hydrogen Peroxide] (PMID 19822164)
- salvianolic acid B inhibits the reaction [PDGFB protein results in increased abundance of Hydrogen Peroxide] (PMID 19822164)
- tetramethylpyrazine inhibits the reaction [Hydrogen Peroxide results in increased expression of PDGFRB mRNA] (PMID 23022513)
- tetramethylpyrazine inhibits the reaction [Hydrogen Peroxide results in increased expression of PDGFRB protein] (PMID 23022513)
- Hyaluronic Acid analog inhibits the reaction [Hydrogen Peroxide results in decreased expression of PDIA6 protein] (PMID 23178681)
- cordycepin inhibits the reaction [Hydrogen Peroxide results in decreased expression of PDX1 mRNA] (PMID 35196519)
- cordycepin inhibits the reaction [Hydrogen Peroxide results in decreased expression of PDX1 protein] (PMID 35196519)
- Hyaluronic Acid analog inhibits the reaction [Hydrogen Peroxide results in decreased expression of PGAM1 protein] (PMID 23178681)
- Hyaluronic Acid analog inhibits the reaction [Hydrogen Peroxide results in decreased expression of PGLS protein] (PMID 23178681)
- Hyaluronic Acid analog inhibits the reaction [Hydrogen Peroxide results in decreased expression of PHB1 protein] (PMID 23178681)
- Hyaluronic Acid analog inhibits the reaction [Hydrogen Peroxide results in decreased expression of PHGDH protein] (PMID 23178681)
- Hyaluronic Acid analog inhibits the reaction [Hydrogen Peroxide results in decreased expression of PITPNA protein] (PMID 23178681)
- Acetylcysteine inhibits the reaction [Hydrogen Peroxide results in decreased expression of PLA2G4A mRNA] (PMID 15683734)
- SB 203580 inhibits the reaction [Hydrogen Peroxide results in decreased expression of PLA2G4A mRNA] (PMID 15683734)
- U 0126 inhibits the reaction [Hydrogen Peroxide results in decreased expression of PLA2G4A mRNA] (PMID 15683734)
- Genistein inhibits the reaction [Hydrogen Peroxide results in increased phosphorylation of and results in increased activity of PLD1 protein] (PMID 15150437)
- Go 6976 inhibits the reaction [Hydrogen Peroxide results in increased phosphorylation of and results in increased activity of PLD1 protein] (PMID 15150437)
- [Hydrogen Peroxide co-treated with Vanadates] results in increased phosphorylation of PLD1 protein (PMID 15150437)
- [Hydrogen Peroxide co-treated with Vanadates] results in increased phosphorylation of [PLD1 protein binds to PRKCA protein] (PMID 15150437)
- Hydrogen Peroxide results in increased phosphorylation of and results in increased activity of PLD1 protein (PMID 15150437)
- PLD2 protein affects the reaction [Hydrogen Peroxide promotes the reaction [PTK2B protein binds to SRC protein]] (PMID 15705590)
- PLK2 protein results in decreased susceptibility to Hydrogen Peroxide (PMID 34047419)
- [Hydrogen Peroxide co-treated with Copper Sulfate co-treated with Lead] results in increased degradation of PLP1 protein (PMID 35429622)
- [Hyaluronic Acid analog co-treated with Hydrogen Peroxide] results in increased expression of PLS3 protein (PMID 23178681)
- POR protein promotes the reaction [Vitamin K 3 results in increased chemical synthesis of Hydrogen Peroxide] (PMID 27558805)
- stearic acid inhibits the reaction [Hydrogen Peroxide results in decreased expression of PPARG protein] (PMID 17302992)
- Acetylcysteine inhibits the reaction [Hydrogen Peroxide results in decreased expression of PPARGC1A protein] (PMID 30104959)
- trilobatin inhibits the reaction [Hydrogen Peroxide results in decreased expression of PPARGC1A protein] (PMID 30104959)
- [Hyaluronic Acid analog co-treated with Hydrogen Peroxide] results in decreased expression of PPIA protein (PMID 23178681)
- [Hyaluronic Acid analog co-treated with Hydrogen Peroxide] results in increased expression of PPP1CA protein (PMID 23178681)
- Acetylcysteine inhibits the reaction [Hydrogen Peroxide results in decreased expression of PPP5C protein] (PMID 19038359)
- 6-hydroxy-2,5,7,8-tetramethylchroman-2-carboxylic acid inhibits the reaction [Hydrogen Peroxide results in increased expression of PRDX6 mRNA] (PMID 12851211)
- Dactinomycin inhibits the reaction [Hydrogen Peroxide results in increased expression of PRDX6 mRNA] (PMID 12851211)
- Hyaluronic Acid analog inhibits the reaction [Hydrogen Peroxide results in decreased expression of PRDX6 protein] (PMID 23178681)
- [Hydrogen Peroxide co-treated with Vanadates] results in increased phosphorylation of PRKCA protein (PMID 15150437)
- Hydrogen Peroxide affects the localization of and results in increased activity of PRKCB protein (PMID 12821678)
- Hydrogen Peroxide affects the localization of and results in increased activity of PRKCD protein (PMID 12821678)
- Hyaluronic Acid analog inhibits the reaction [Hydrogen Peroxide results in increased expression of PSMB1 protein] (PMID 23178681)
- Hyaluronic Acid analog inhibits the reaction [Hydrogen Peroxide results in decreased expression of PSMC2 protein] (PMID 23178681)
- Hyaluronic Acid analog inhibits the reaction [Hydrogen Peroxide results in increased expression of PSMC4 protein] (PMID 23178681)
- calycopterin results in decreased susceptibility to [Hydrogen Peroxide results in increased expression of PTGS2 protein] (PMID 22081883)
- Cannabidiol inhibits the reaction [Hydrogen Peroxide results in increased expression of PTGS2 mRNA] (PMID 27430346)
- Hyaluronic Acid analog inhibits the reaction [Hydrogen Peroxide results in decreased phosphorylation of PTK2 protein] (PMID 23178681)
- 1-Butanol inhibits the reaction [Hydrogen Peroxide results in increased phosphorylation of PTK2B protein] (PMID 15705590)
- Hydrogen Peroxide promotes the reaction [PTK2B protein binds to SRC protein] (PMID 15705590)
- Dithiothreitol inhibits the reaction [Hydrogen Peroxide results in increased glutathionylation of PTPN1 protein] (PMID 16781456)
- RAB7A protein inhibits the reaction [Hydrogen Peroxide results in increased expression of SQSTM1 protein] (PMID 24889822)
- RAB7A protein promotes the reaction [Resveratrol inhibits the reaction [Hydrogen Peroxide results in increased expression of SQSTM1 protein]] (PMID 24889822)
- RAB7A protein results in decreased susceptibility to Hydrogen Peroxide (PMID 24889822)
- Hyaluronic Acid analog inhibits the reaction [Hydrogen Peroxide results in decreased expression of RACK1 protein] (PMID 23178681)
- Hyaluronic Acid analog inhibits the reaction [Hydrogen Peroxide results in decreased expression of RAN protein] (PMID 23178681)
- calycopterin results in decreased susceptibility to [Hydrogen Peroxide affects the localization of RELA protein] (PMID 22081883)
- Progesterone promotes the reaction [Hydrogen Peroxide results in increased activity of RELA protein] (PMID 16284289)
- Hyaluronic Acid analog inhibits the reaction [Hydrogen Peroxide results in decreased expression of RENBP protein] (PMID 23178681)
- RLN2 protein results in decreased susceptibility to Hydrogen Peroxide (PMID 17204550)
- Hyaluronic Acid analog inhibits the reaction [Hydrogen Peroxide results in decreased expression of RPS12 protein] (PMID 23178681)
- 1-Butanol inhibits the reaction [Hydrogen Peroxide results in increased phosphorylation of and results in increased activity of RPS6KB1 protein] (PMID 15705590)
- Hydrogen Peroxide results in increased phosphorylation of and results in increased activity of RPS6KB1 protein (PMID 15705590)
- RPS6KB1 protein inhibits the reaction [Rotenone results in increased abundance of Hydrogen Peroxide] (PMID 25304210)
- Hydrogen Peroxide affects the reaction [[beta-glycerophosphoric acid co-treated with Ascorbic Acid co-treated with Dexamethasone] affects the expression of RUNX2 mRNA] (PMID 27028516)
- Quercetin affects the reaction [Hydrogen Peroxide affects the reaction [[beta-glycerophosphoric acid co-treated with Ascorbic Acid co-treated with Dexamethasone] affects the expression of RUNX2 mRNA]] (PMID 27028516)
- Hydrogen Peroxide promotes the reaction [Melatonin results in increased expression of S100G protein] (PMID 20041988)
- [Hyaluronic Acid analog co-treated with Hydrogen Peroxide] results in decreased expression of SCRN1 protein (PMID 23178681)
- Hyaluronic Acid analog inhibits the reaction [Hydrogen Peroxide results in decreased expression of SEPTIN11 protein] (PMID 23178681)
- 2-(2-amino-3-methoxyphenyl)-4H-1-benzopyran-4-one inhibits the reaction [Hydrogen Peroxide results in increased expression of SERPINE1 mRNA] (PMID 12409145)
- bisindolylmaleimide I inhibits the reaction [Hydrogen Peroxide results in increased expression of SERPINE1 mRNA] (PMID 12409145)
- Hyaluronic Acid analog inhibits the reaction [Hydrogen Peroxide results in decreased expression of SERPINH1 protein] (PMID 23178681)
- Hydrogen Peroxide results in increased expression of and results in increased phosphorylation of SGK1 protein (PMID 15795328)
- RTKI cpd inhibits the reaction [Hydrogen Peroxide results in increased phosphorylation of SHC1 protein alternative form] (PMID 19168439)
- U 0126 inhibits the reaction [Hydrogen Peroxide results in increased phosphorylation of SHC1 protein alternative form] (PMID 19168439)
- hyperoside promotes the reaction [Hydrogen Peroxide results in increased expression of SHH mRNA] (PMID 31326407)
- hyperoside promotes the reaction [Hydrogen Peroxide results in increased expression of SHH protein] (PMID 31326407)
- bafilomycin A1 inhibits the reaction [Resveratrol inhibits the reaction [Hydrogen Peroxide results in decreased expression of SIRT1 protein]] (PMID 24889822)
- Resveratrol inhibits the reaction [Hydrogen Peroxide results in decreased expression of SIRT1 protein] (PMID 23891692)
- SIRT1 protein promotes the reaction [Resveratrol inhibits the reaction [Hydrogen Peroxide results in increased expression of SQSTM1 protein]] (PMID 24889822)
- SIRT1 protein promotes the reaction [Resveratrol inhibits the reaction [Tobacco Smoke Pollution results in increased abundance of Hydrogen Peroxide]] (PMID 18424637)
- Acetylcysteine inhibits the reaction [Hydrogen Peroxide results in decreased expression of SIRT3 mRNA] (PMID 30104959)
- Acetylcysteine inhibits the reaction [Hydrogen Peroxide results in decreased expression of SIRT3 protein] (PMID 30104959)
- trilobatin inhibits the reaction [Hydrogen Peroxide results in decreased expression of SIRT3 mRNA] (PMID 30104959)
- trilobatin inhibits the reaction [Hydrogen Peroxide results in decreased expression of SIRT3 protein] (PMID 30104959)
- SIRT6 protein affects the susceptibility to Hydrogen Peroxide (PMID 30660577)
- Hydrogen Peroxide results in increased oxidation of and results in increased expression of SLC12A2 protein (PMID 25817889)
- Hydrogen Peroxide results in increased phosphorylation of and results in increased activity of SLC12A2 protein (PMID 25817889)
- Acetylcarnitine inhibits the reaction [Hydrogen Peroxide results in decreased activity of SLC25A20 protein] (PMID 23402788)
- Acetylcysteine inhibits the reaction [Hydrogen Peroxide results in decreased activity of SLC25A20 protein] (PMID 23402788)
- Carnitine inhibits the reaction [Hydrogen Peroxide results in decreased activity of SLC25A20 protein] (PMID 23402788)
- Cysteine inhibits the reaction [Hydrogen Peroxide results in decreased activity of SLC25A20 protein] (PMID 23402788)
- Dithioerythritol inhibits the reaction [Hydrogen Peroxide results in decreased activity of SLC25A20 protein] (PMID 23402788)
- Hydrogen Peroxide binds to and results in decreased activity of SLC25A20 protein (PMID 23402788)
- cordycepin inhibits the reaction [Hydrogen Peroxide results in decreased expression of SLC2A1 mRNA] (PMID 35196519)
- cordycepin inhibits the reaction [Hydrogen Peroxide results in decreased expression of SLC2A1 protein] (PMID 35196519)
- benzoylcarbonyl-aspartyl-glutamyl-valyl-aspartyl-fluoromethyl ketone inhibits the reaction [[Hydrogen Peroxide co-treated with Cholesterol] affects the localization of SLC4A1 protein] (PMID 20946910)
- [Hydrogen Peroxide co-treated with Cholesterol] affects the localization of SLC4A1 protein (PMID 20946910)
- [Resveratrol results in increased abundance of Hydrogen Peroxide] which results in decreased expression of SLC9A1 protein (PMID 18951995)
- hyperoside promotes the reaction [Hydrogen Peroxide results in increased expression of SMO mRNA] (PMID 31326407)
- hyperoside promotes the reaction [Hydrogen Peroxide results in increased expression of SMO protein] (PMID 31326407)
- Hydrogen Peroxide promotes the reaction [manganese chloride promotes the reaction [SNCA protein binds to SNCA protein binds to SNCA protein]] (PMID 23353026)
- [Cadmium co-treated with Hydrogen Peroxide] results in increased expression of SOD1 mRNA (PMID 23578882)
- [Lead co-treated with Hydrogen Peroxide] results in increased expression of SOD1 mRNA (PMID 23578882)
- [Mercury co-treated with Hydrogen Peroxide] results in increased expression of SOD1 mRNA (PMID 23578882)
- Olanzapine inhibits the reaction [Hydrogen Peroxide results in decreased expression of SOD1 mRNA] (PMID 12868070)
- [5-aminoisoquinolinone co-treated with Hydrogen Peroxide] results in increased expression of SOD2 protein (PMID 23352507)
- Acetylcysteine inhibits the reaction [Hydrogen Peroxide results in decreased activity of SOD2 protein] (PMID 30104959)
- Acetylcysteine inhibits the reaction [Hydrogen Peroxide results in increased acetylation of SOD2 protein] (PMID 30104959)
- [Blood Glucose results in increased chemical synthesis of Hydrogen Peroxide] which results in decreased activity of SOD2 protein (PMID 20620209)
- SOD2 protein results in increased abundance of Hydrogen Peroxide (PMID 16162655)
- [SOD2 protein results in increased metabolism of Superoxides] which results in increased chemical synthesis of Hydrogen Peroxide (PMID 32243540)
- trilobatin inhibits the reaction [Hydrogen Peroxide results in decreased activity of SOD2 protein] (PMID 30104959)
- trilobatin inhibits the reaction [Hydrogen Peroxide results in increased acetylation of SOD2 protein] (PMID 30104959)
- Hyaluronic Acid analog inhibits the reaction [Hydrogen Peroxide results in decreased expression of SORD protein] (PMID 23178681)
- Hydrogen Peroxide inhibits the reaction [Allylamine results in increased expression of SPP1 mRNA] (PMID 15910882)
- bafilomycin A1 promotes the reaction [Hydrogen Peroxide results in increased expression of SQSTM1 protein] (PMID 24889822)
- morroniside inhibits the reaction [Hydrogen Peroxide results in decreased expression of SQSTM1 protein] (PMID 32954801)
- olaparib inhibits the reaction [Hydrogen Peroxide results in decreased expression of SQSTM1 protein] (PMID 36639873)
- Resveratrol inhibits the reaction [Hydrogen Peroxide results in increased expression of SQSTM1 protein] (PMID 24889822)
- sirtinol inhibits the reaction [Resveratrol inhibits the reaction [Hydrogen Peroxide results in increased expression of SQSTM1 protein]] (PMID 24889822)
- sirtinol promotes the reaction [Hydrogen Peroxide results in increased expression of SQSTM1 protein] (PMID 24889822)
- Hyaluronic Acid analog inhibits the reaction [Hydrogen Peroxide results in decreased phosphorylation of SRC protein] (PMID 23178681)
- 4-chlorobenzyltetrahydroberberine inhibits the reaction [Hydrogen Peroxide deficiency results in decreased expression of STAR protein] (PMID 23270704)
